MNXR170192: reaction in the MetaNetX namespace

Reaction: L-histidyl-[ribosomal protein uL15] (MNXM1090724) + 2-oxoglutarate (MNXM1368744) + O2 (MNXM735438) = (3S)-3-hydroxy-L-histidyl-[ribosomal protein uL15] (MNXM1090725) + CO2 (MNXM13) + succinate (MNXM25)
Not balanced or not checked.

The same reaction in each source database:
- Rhea 54024: L-histidyl-[ribosomal protein uL15] + 2-oxoglutarate + O2 = (3S)-3-hydroxy-L-histidyl-[ribosomal protein uL15] + succinate + CO2
